HSM3 (SGD:S000000476)
GO-CAM causal activity model. Organism: Saccharomyces cerevisiae S288C.

Annotated activities:
- HSM3 acts in mismatch repair [mutant phenotype: PMID 10681183]
- HSM3 acts in proteasome regulatory particle assembly [genetic interaction: PMID 19446323]
- HSM3 acts in proteasome regulatory particle assembly (input proteasome regulatory particle, base subcomplex) [mutant phenotype: PMID 19217412]
Other statements:
- HSM3 (located in cytoplasm) [high throughput direct assay: PMID 14562095]
- HSM3 (located in cytosol) [direct assay: PMID 19446323]
- HSM3 (located in nucleus) [direct assay: PMID 19446323]